Protein: SIC1
Species: Saccharomyces cerevisiae S288C
Database: Gene Ontology annotations (SGD)
Regulator gene: S000004069, cyclin-dependent protein serine/threonine kinase inhibiting protein SIC1

Repressed targets (1):
- CDC28 (S000000364), cyclin-dependent serine/threonine-protein kinase CDC28: target of cyclin-dependent protein serine/threonine kinase inhibitor activity, direct assay, PMID 8421781
